Organism: Escherichia coli K-12 MG1655
Source: RegulonDB 14.5
Location: 3340275-3348238, forward strand
Promoter sequences: the transcription start is the capital letter

Genes in order:
1. yrbG (b3196): putative transport protein YrbG
2. kdsD (b3197): D-arabinose 5-phosphate isomerase KdsD
3. kdsC (b3198): 3-deoxy-D-manno-octulosonate 8-phosphate phosphatase KdsC
4. lptC (b3199): lipopolysaccharide transport system protein LptC
5. lptA (b3200): lipopolysaccharide transport system protein LptA
6. lptB (b3201): lipopolysaccharide transport system ATP binding protein LptB
7. rpoN (b3202): RNA polymerase sigma factor RpoN
8. hpf (b3203): ribosome hibernation-promoting factor
9. ptsN (b3204): phosphotransferase system enzyme IIA(Ntr)
10. rapZ (b3205): RNase adaptor protein RapZ
11. npr (b3206): phosphorelay protein NPr

Transcription units:
- lptB, rpoN, hpf, ptsN, rapZ, from promoter lptBp (sigma24), start -548 from lptB, sequence acgcagcaagaacgccgagctgattgaaaaggttagaacatcctatgaaattcaaaacaaAcaaactcagccttaatcttg. Weak evidence, PMID 16336047, 21272324.
- yrbG, kdsD, from promoter yrbGp (sigma70), start -64 from yrbG, sequence cgtggttagcgaaagctggcatttgttttactttttagccgcataaagtcaaaattaagcAtccgttacggctttctgaaa. Confirmed evidence, PMID 16765569, 21402154.
- kdsC, lptC, lptA, lptB, from promoter kdsCp1 (sigma70), start -47 from kdsC, sequence catatcacctccgtgatggttgccgatggcgaccatttactcggtgtgttacatatgcatGatttactgcgtgcaggcgta. Confirmed evidence, PMID 16765569, 21402154.
- lptA, lptB, from promoter lptAp1 (sigma24), start -54 from lptA, sequence cctctgaagacctcgtcacgttatacggaacaacatttaactccagcggtctgaaaatgcGcggcaacttacgcagcaaga. Confirmed evidence, PMID 16765569, 21402154, 38770591.
- hpf, ptsN, from promoter hpfp, start -95 from hpf, sequence gaaaccgttgagcgacagcaagttaacctctttgctgtcggaacaaggtatcatggtggcAcgccgcactgttgcgaagta. Unrated evidence, PMID 38770591.
- lptA, lptB, rpoN, hpf, ptsN, rapZ, npr, from promoter lptAp1 (sigma24), start -54 from lptA, sequence cctctgaagacctcgtcacgttatacggaacaacatttaactccagcggtctgaaaatgcGcggcaacttacgcagcaaga. Unrated evidence, PMID 38770591.
- yrbG, kdsD, kdsC, lptC, lptA, lptB, from promoter yrbGp (sigma70), start -64 from yrbG, sequence cgtggttagcgaaagctggcatttgttttactttttagccgcataaagtcaaaattaagcAtccgttacggctttctgaaa. Strong evidence, PMID 21402154.
- kdsC, lptC, lptA, lptB, from promoter kdsCp2 (sigma70), start -263 from kdsC, sequence ttgctggaagttacccgcaaaaatcttggtatgactgtcatttgcgatgacaatatgatgAttgaaggcatctttaccgac. Strong evidence, PMID 21402154.
- kdsC, lptC, lptA, lptB, from promoter kdsCp3 (sigma70), start -554 from kdsC, sequence cgcccggagagcagcatggcgcgcgccgcagatgtgcatctgtgtgttaaagtagcgaaaGaagcctgtccgttagggctg. Strong evidence, PMID 21402154.
- lptA, lptB, from promoter lptAp2 (sigma70), start -81 from lptA, sequence agatcaatctggtgacgcaggatgttacctctgaagacctcgtcacgttatacggaacaaCatttaactccagcggtctga. Confirmed evidence, PMID 16765569, 21402154.
- rpoN, hpf, ptsN, rapZ, npr, from promoter rpoNp (sigma70), start -55 from rpoN, sequence cgcctacagaaatcttacaagacgaacacgttaagcgtgtataccttggggaagacttcaGactctgatagggtagaagtt; ends at a mapped terminator. Weak evidence, PMID 8025669, 21272324.

Operon: lptAB-rpoN-hpf-ptsN-rapZ-npr
